Target: RGS17
Organism: Homo sapiens
Identifier: Q9UGC6
Protein name: Regulator of G protein signaling 17

Regulation collected from pathway and interaction resources:
AR (Androgen receptor) regulates transcription of RGS17 [HTRIdb; PMID 20610535]
hsa-miR-149 targets the mRNA of RGS17 [miRTarBase; PMID 33790651]
hsa-miR-32-5p targets the mRNA of RGS17 [miRTarBase; PMID 26185539]
Binding partners, no direction known: AQP1 [HuRI, InnateDB, IntAct; PMID 25416956, 32296183]; HOXA1 [HuRI, IntAct; PMID 25416956, 32296183]; OTX1 [HuRI, IntAct; PMID 25416956, 32296183]; RPL10A [HuRI, IntAct; PMID 25416956, 32296183]

Intercellular roles and location: intracellular, receptor